Organism: Schizosaccharomyces pombe (strain 972 / ATCC 24843) (Fission yeast)

Member: Diacylglycerol O-acyltransferase 1, gene dga1, UniProt O74850, EC 2.3.1.20
  an acyl-CoA + a 1,2-diacyl-sn-glycerol = a triacyl-sn-glycerol + CoA [RHEA:10868] PMID:12963726
  a 2-acylglycerol + an acyl-CoA = a 1,2-diacyl-sn-glycerol + CoA [RHEA:32947] PMID:12963726
  Location: Lipid droplet. Endoplasmic reticulum membrane; Multi-pass membrane protein
  Evidence for the pathway: curator inference (PMID:12963726)
Member: Phospholipid:diacylglycerol acyltransferase, gene plh1, UniProt O94680, EC 2.3.1.158
  a glycerophospholipid + a 1,2-diacyl-sn-glycerol = a monoacylglycerophospholipid + a triacyl-sn-glycerol [RHEA:14057] PMID:12963726
  Location: Endoplasmic reticulum membrane; Single-pass type II membrane protein
  Function: Catalyzes triacylglycerol (TAG) formation by an acyl-CoA independent pathway. The enzyme specifically transfers acyl groups from the sn-2 position of a phospholipid to diacylglycerol (DAG), thus forming an sn-1-lysophospholipid. Plays a major role in triacylglycerol formation at log phase (PubMed:12963726, PubMed:26990381). Involved in lipid particle synthesis from the endoplasmic reticulum, promoting localized TAG production at discrete ER subdomains (PubMed:26990381, PubMed:28011631).
  Evidence for the pathway: curator inference (PMID:12963726)

Pathway: triacylglycerol biosynthesis (glycerolipid metabolism) in Schizosaccharomyces pombe (strain 972 / ATCC 24843) (Fission yeast).
